iZ_1308: Membrane Lipid Metabolism
Organism: Escherichia coli O157:H7 str. EDL933
52 reactions and 14 genes.

1. Acyl-CoA dehydrogenase (butanoyl-CoA) (ACOAD1f), EC 1.3.99.3, 1.3.8.1, 1.3.99.-, 1.3.3.6, 1.3.8.7
   Butanoyl-CoA + FAD <=> Crotonoyl-CoA + FADH2  (cytosol)
   Genes: yafH

2. 3-hydroxyacyl-CoA dehydratase (3-hydroxybutanoyl-CoA) (ECOAH1), EC 4.2.1.150, 4.2.1.17, 4.2.1.55
   (S)-3-Hydroxybutanoyl-CoA <=> Crotonoyl-CoA + H2O  (cytosol)
   Genes: fadB or Z3604

3. Acyl-CoA dehydrogenase (hexanoyl-CoA) (ACOAD2f), EC 1.3.99.3
   FAD + Hexanoyl-CoA (n-C6:0CoA) <=> FADH2 + Trans-Hex-2-enoyl-CoA  (cytosol)
   Genes: yafH

4. 3-hydroxyacyl-CoA dehydratase (3-hydroxyhexanoyl-CoA) (ECOAH2), EC 4.2.1.17, 4.2.1.74
   (S)-3-Hydroxyhexanoyl-CoA <=> H2O + Trans-Hex-2-enoyl-CoA  (cytosol)
   Genes: fadB or Z3604

5. Acyl-CoA dehydrogenase (octanoyl-CoA) (ACOAD3f), EC 1.3.99.3, 1.3.99.-, 1.3.3.6, 1.3.8.8, 1.3.8.7
   FAD + Octanoyl-CoA (n-C8:0CoA) <=> FADH2 + Trans-Oct-2-enoyl-CoA  (cytosol)
   Genes: yafH

6. 3-hydroxyacyl-CoA dehydratase (3-hydroxyoctanoyl-CoA) (ECOAH3), EC 4.2.1.17, 4.2.1.74
   (S)-3-Hydroxyoctanoyl-CoA <=> H2O + Trans-Oct-2-enoyl-CoA  (cytosol)
   Genes: fadB or Z3604

7. Acyl-CoA dehydrogenase (decanoyl-CoA) (ACOAD4f), EC 1.3.99.3
   Decanoyl-CoA (n-C10:0CoA) + FAD <=> Trans-Dec-2-enoyl-CoA + FADH2  (cytosol)
   Genes: yafH

8. 3-hydroxyacyl-CoA dehydratase (3-hydroxydecanoyl-CoA) (ECOAH4), EC 4.2.1.17, 4.2.1.74
   (S)-3-Hydroxydecanoyl-CoA <=> Trans-Dec-2-enoyl-CoA + H2O  (cytosol)
   Genes: fadB or Z3604

9. Acyl-CoA dehydrogenase (dodecanoyl-CoA) (ACOAD5f), EC 1.3.99.3, 1.3.99.-, 1.3.3.6, 1.3.8.8, 1.3.8.7
   Dodecanoyl-CoA (n-C12:0CoA) + FAD <=> Trans-Dodec-2-enoyl-CoA + FADH2  (cytosol)
   Genes: yafH

10. 3-hydroxyacyl-CoA dehydratase (3-hydroxydodecanoyl-CoA) (ECOAH5), EC 4.2.1.17, 4.2.1.74
   (S)-3-Hydroxydodecanoyl-CoA <=> Trans-Dodec-2-enoyl-CoA + H2O  (cytosol)
   Genes: fadB or Z3604

11. Acyl-CoA dehydrogenase (tetradecanoyl-CoA) (ACOAD6f), EC 1.3.99.3, 1.3.8.9, 1.3.99.-, 1.3.3.6, 1.3.8.8, 1.3.8.7
   FAD + Tetradecanoyl-CoA (n-C14:0CoA) <=> FADH2 + Trans-Tetradec-2-enoyl-CoA  (cytosol)
   Genes: yafH

12. 3-cis-2-trans-enoyl-CoA isomerase (CTECOAI6_copy1), EC 5.3.3.8
   Tetradecenoyl-CoA (n-C14:1CoA) <=> Trans-Tetradec-2-enoyl-CoA  (cytosol)
   Genes: fadB

13. 3-hydroxyacyl-CoA dehydratase (3-hydroxytetradecanoyl-CoA) (ECOAH6), EC 4.2.1.17, 4.2.1.74
   (S)-3-Hydroxytetradecanoyl-CoA <=> H2O + Trans-Tetradec-2-enoyl-CoA  (cytosol)
   Genes: fadB or Z3604

14. Acyl-CoA dehydrogenase (octadecanoyl-CoA) (ACOAD8f)
   FAD + Stearoyl-CoA (n-C18:0CoA) <=> FADH2 + Trans-Octadec-2-enoyl-CoA  (cytosol)
   Genes: yafH

15. 3-cis-2-trans-enoyl-CoA isomerase (CTECOAI8_copy1), EC 5.3.3.8
   Octadecenoyl-CoA (n-C18:1CoA) <=> Trans-Octadec-2-enoyl-CoA  (cytosol)
   Genes: fadB

16. 3-hydroxyacyl-CoA dehydratase (3-hydroxyoctadecanoyl-CoA) (ECOAH8), EC 4.2.1.134, 4.2.1.17
   (S)-3-Hydroxyoctadecanoyl-CoA <=> H2O + Trans-Octadec-2-enoyl-CoA  (cytosol)
   Genes: fadB or Z3604

17. 3-cis-2-trans-enoyl-CoA isomerase (CTECOAI7_copy1), EC 5.3.3.8
   Hexadecenoyl-CoA (n-C16:1CoA) <=> Trans-Hexadec-2-enoyl-CoA  (cytosol)
   Genes: fadB

18. Acyl-CoA dehydrogenase (hexadecanoyl-CoA) (ACOAD7f), EC 1.3.99.3, 1.3.8.9, 1.3.99.-, 1.3.3.6, 1.3.8.8, 1.3.8.7
   FAD + Palmitoyl-CoA (n-C16:0CoA) <=> FADH2 + Trans-Hexadec-2-enoyl-CoA  (cytosol)
   Genes: yafH

19. 3-hydroxyacyl-CoA dehydratase (3-hydroxyhexadecanoyl-CoA) (ECOAH7), EC 4.2.1.17, 4.2.1.74
   (S)-3-Hydroxyhexadecanoyl-CoA <=> H2O + Trans-Hexadec-2-enoyl-CoA  (cytosol)
   Genes: fadB or Z3604

20. 3-cis-2-trans-enoyl-CoA isomerase (CTECOAI8_copy2), EC 5.3.3.8
   Octadecenoyl-CoA (n-C18:1CoA) => Trans-Octadec-2-enoyl-CoA  (cytosol)
   Genes: fadB

21. 3-cis-2-trans-enoyl-CoA isomerase (CTECOAI7_copy2), EC 5.3.3.8
   Hexadecenoyl-CoA (n-C16:1CoA) => Trans-Hexadec-2-enoyl-CoA  (cytosol)
   Genes: fadB

22. 3-cis-2-trans-enoyl-CoA isomerase (CTECOAI6_copy2), EC 5.3.3.8
   Tetradecenoyl-CoA (n-C14:1CoA) => Trans-Tetradec-2-enoyl-CoA  (cytosol)
   Genes: fadB

23. Acetyl-CoA C-acetyltransferase (ACACT1r), EC 2.3.1.9
   2 Acetyl-CoA <=> Acetoacetyl-CoA + CoA  (cytosol)
   Genes: Z3605 or fadA

24. 3-hydroxyacyl-CoA dehydrogenase (acetoacetyl-CoA) (HACD1), EC 1.1.1.35
   Acetoacetyl-CoA + H+ + NADH <=> (S)-3-Hydroxybutanoyl-CoA + NAD+  (cytosol)
   Genes: fadB or Z3604

25. 3-hydroxyacyl-CoA dehydrogenase (acetoacetyl-CoA) (HACD1i), EC 1.1.1.35
   (S)-3-Hydroxybutanoyl-CoA + NAD+ => Acetoacetyl-CoA + H+ + NADH  (cytosol)
   Genes: fadB or Z3604

26. Acetyl-CoA C-acyltransferase (butanoyl-CoA) (r) (ACACT2r), EC 2.3.1.9, 2.3.1.16
   Acetyl-CoA + Butanoyl-CoA <=> 3-Oxohexanoyl-CoA + CoA  (cytosol)
   Genes: Z3605 or fadA

27. 3-hydroxyacyl-CoA dehydrogenase (3-oxohexanoyl-CoA) (HACD2), EC 1.1.1.35, 1.1.1.211
   3-Oxohexanoyl-CoA + H+ + NADH <=> (S)-3-Hydroxyhexanoyl-CoA + NAD+  (cytosol)
   Genes: fadB or Z3604

28. 3-hydroxyacyl-CoA dehydrogenase (3-oxohexanoyl-CoA) (HACD2i), EC 1.1.1.35, 1.1.1.211
   (S)-3-Hydroxyhexanoyl-CoA + NAD+ => 3-Oxohexanoyl-CoA + H+ + NADH  (cytosol)
   Genes: fadB or Z3604

29. Acetyl-CoA C-acyltransferase (hexanoyl-CoA) (r) (ACACT3r), EC 2.3.1.9
   Acetyl-CoA + Hexanoyl-CoA (n-C6:0CoA) <=> 3-Oxooctanoyl-CoA + CoA  (cytosol)
   Genes: Z3605 or fadA

30. 3-hydroxyacyl-CoA dehydrogenase (3-oxooctanoyl-CoA) (HACD3), EC 1.1.1.35, 1.1.1.211
   3-Oxooctanoyl-CoA + H+ + NADH <=> (S)-3-Hydroxyoctanoyl-CoA + NAD+  (cytosol)
   Genes: fadB or Z3604

31. 3-hydroxyacyl-CoA dehydrogenase (3-oxooctanoyl-CoA) (HACD3i), EC 1.1.1.35, 1.1.1.211
   (S)-3-Hydroxyoctanoyl-CoA + NAD+ => 3-Oxooctanoyl-CoA + H+ + NADH  (cytosol)
   Genes: Z3604 or fadB

32. Acetyl-CoA C-acyltransferase (octanoyl-CoA) (r) (ACACT4r), EC 2.3.1.9, 2.3.1.16
   Acetyl-CoA + Octanoyl-CoA (n-C8:0CoA) <=> 3-Oxodecanoyl-CoA + CoA  (cytosol)
   Genes: Z3605 or fadA

33. 3-hydroxyacyl-CoA dehydrogenase (3-oxodecanoyl-CoA) (HACD4), EC 1.1.1.35, 1.1.1.211
   3-Oxodecanoyl-CoA + H+ + NADH <=> (S)-3-Hydroxydecanoyl-CoA + NAD+  (cytosol)
   Genes: fadB or Z3604

34. 3-hydroxyacyl-CoA dehydrogenase (3-oxodecanoyl-CoA) (HACD4i), EC 1.1.1.35, 1.1.1.211
   (S)-3-Hydroxydecanoyl-CoA + NAD+ => 3-Oxodecanoyl-CoA + H+ + NADH  (cytosol)
   Genes: fadB or Z3604

35. Acetyl-CoA C-acyltransferase (decanoyl-CoA) (r) (ACACT5r), EC 2.3.1.9
   Acetyl-CoA + Decanoyl-CoA (n-C10:0CoA) <=> 3-Oxododecanoyl-CoA + CoA  (cytosol)
   Genes: Z3605 or fadA

36. 3-hydroxyacyl-CoA dehydrogenase (3-oxododecanoyl-CoA) (HACD5), EC 1.1.1.35, 1.1.1.211
   3-Oxododecanoyl-CoA + H+ + NADH <=> (S)-3-Hydroxydodecanoyl-CoA + NAD+  (cytosol)
   Genes: fadB or Z3604

37. 3-hydroxyacyl-CoA dehydrogenase (3-oxododecanoyl-CoA) (HACD5i), EC 1.1.1.35, 1.1.1.211
   (S)-3-Hydroxydodecanoyl-CoA + NAD+ => 3-Oxododecanoyl-CoA + H+ + NADH  (cytosol)
   Genes: fadB or Z3604

38. Acetyl-CoA C-acyltransferase (dodecanoyl-CoA) (r) (ACACT6r), EC 2.3.1.9, 2.3.1.16
   Acetyl-CoA + Dodecanoyl-CoA (n-C12:0CoA) <=> 3-Oxotetradecanoyl-CoA + CoA  (cytosol)
   Genes: Z3605 or fadA

39. 3-hydroxyacyl-CoA dehydrogenase (3-oxotetradecanoyl-CoA) (HACD6), EC 1.1.1.35, 1.1.1.211
   3-Oxotetradecanoyl-CoA + H+ + NADH <=> (S)-3-Hydroxytetradecanoyl-CoA + NAD+  (cytosol)
   Genes: fadB or Z3604

40. 3-hydroxyacyl-CoA dehydrogenase (3-oxotetradecanoyl-CoA) (HACD6i), EC 1.1.1.35, 1.1.1.211
   (S)-3-Hydroxytetradecanoyl-CoA + NAD+ => 3-Oxotetradecanoyl-CoA + H+ + NADH  (cytosol)
   Genes: fadB or Z3604

41. Acetyl-CoA C-acyltransferase (tetradecanoyl-CoA) (r) (ACACT7r), EC 2.3.1.9, 2.3.1.16, 2.3.1.155
   Acetyl-CoA + Tetradecanoyl-CoA (n-C14:0CoA) <=> 3-Oxohexadecanoyl-CoA + CoA  (cytosol)
   Genes: Z3605 or fadA

42. 3-hydroxyacyl-CoA dehydrogenase (3-oxohexadecanoyl-CoA) (HACD7), EC 1.1.1.35, 1.1.1.211
   3-Oxohexadecanoyl-CoA + H+ + NADH <=> (S)-3-Hydroxyhexadecanoyl-CoA + NAD+  (cytosol)
   Genes: fadB or Z3604

43. 3-hydroxyacyl-CoA dehydrogenase (3-oxohexadecanoyl-CoA) (HACD7i), EC 1.1.1.35, 1.1.1.211
   (S)-3-Hydroxyhexadecanoyl-CoA + NAD+ => 3-Oxohexadecanoyl-CoA + H+ + NADH  (cytosol)
   Genes: fadB or Z3604

44. Acetyl-CoA acyltransferase (hexadecanoyl-CoA), (r) (ACACT8r)
   3-Oxooctadecanoyl-CoA + CoA <=> Acetyl-CoA + Palmitoyl-CoA (n-C16:0CoA)  (cytosol)
   Genes: Z3605 or fadA

45. Acetyl-CoA carboxylase (ACCOAC), EC 6.4.1.2
   Acetyl-CoA + ATP + Bicarbonate => ADP + H+ + Malonyl CoA + Phosphate  (cytosol)
   Genes: accA and accD and accB and accC

46. Malonyl-CoA-ACP transacylase (MCOATA), EC 2.3.1.85, 2.3.1.86, 2.3.1.0, 2.3.1.39, 2.3.1.-
   Acyl carrier protein + Malonyl CoA <=> CoA + Malonyl-[acyl-carrier protein]  (cytosol)
   Genes: acpP and fabD

47. Beta-ketoacyl-ACP synthase (KAS14), EC 2.3.1.180, 2.3.1.85, 2.3.1.86, 2.3.1.179, 2.3.1.-, 2.3.1.41
   Acetyl-ACP + H+ + Malonyl-[acyl-carrier protein] => Acyl carrier protein + Acetoacetyl-ACP + CO2  (cytosol)
   Genes: fabB or fabF

48. Acetyl-CoA ACP transacylase (ACOATA), EC 2.3.1.180, 2.3.1.85, 2.3.1.86, 2.3.1.179, 2.3.1.-, 2.3.1.38, 2.3.1.41
   Acyl carrier protein + Acetyl-CoA <=> Acetyl-ACP + CoA  (cytosol)
   Genes: acpP and fabH

49. Beta-ketoacyl-ACP synthase (2) (KAS15), EC 2.3.1.180
   Acetyl-CoA + H+ + Malonyl-[acyl-carrier protein] => Acetoacetyl-ACP + CO2 + CoA  (cytosol)
   Genes: fabH

50. Malonyl-ACP decarboxylase (MACPD), EC 4.1.1.87
   H+ + Malonyl-[acyl-carrier protein] => Acetyl-ACP + CO2  (cytosol)
   Genes: fabB

51. 3-hydroxyacyl-CoA dehydrogenase (3-oxooctadecanoyl-CoA), peroxisomal (HACD8), EC 1.1.1.35
   3-Oxooctadecanoyl-CoA + H+ + NADH <=> (S)-3-Hydroxyoctadecanoyl-CoA + NAD+  (cytosol)
   Genes: fadB or Z3604

52. 3-hydroxyacyl-CoA dehydrogenase (3-oxooctadecanoyl-CoA) (HACD8i), EC 1.1.1.35
   (S)-3-Hydroxyoctadecanoyl-CoA + NAD+ => 3-Oxooctadecanoyl-CoA + H+ + NADH  (cytosol)
   Genes: fadB or Z3604

Genes: Z3605, fadA, yafH, accA, accD, accB, accC, acpP, fabH, fadB, Z3604, fabB, fabF, fabD